TOP3A: pathway-derived functional interactions
Reactome functional interaction network. Organism: Homo sapiens.

- TOP3A acts on [catalysis, same complex, shared input] BARD1, BRCA1, BRCA2, BRIP1, DNA2, KAT5, MRE11, NBN, PALB2, RAD50, RAD51, RAD51AP1, RAD51B, RAD51C, RAD51D, RBBP8, SEM1, XRCC2, XRCC3.
- TOP3A acts on [catalysis, shared input] EXO1, WRN.
- TOP3A acts on [catalysis] TP53.
- TOP3A acts on and is acted on by [activation, catalysis, same complex, shared input] ATM.
- TOP3A acts on and is acted on by [catalysis, same complex, shared input] BLM, RMI1, RMI2.
- TOP3A is acted on by [catalysis, same complex, shared input] SPIDR.
- TOP3A is acted on by [catalysis] EME1, ERCC1, ERCC4, GEN1, MUS81, RTEL1, SLX1A, SLX4.
- TOP3A is acted on by [expression control] USF2.
- TOP3A is functionally linked, without direction, to [same complex, same reaction, shared input] FIGNL1, FIRRM.
- TOP3A is functionally linked, without direction, to [same complex, shared input] ATR, ATRIP, CDK4, CENPS, CHEK1, CLSPN, FAAP100, FAAP24, FANCA, FANCB, FANCC, FANCE, FANCF, FANCG, FANCL, FANCM, HES1, HUS1, MSH4, MSH5, RAD1, RAD17, RAD52, RAD9A, RAD9B, RFC2, RFC3, RFC4, RFC5, RHNO1, RPA1, RPA2, RPA3, TIMELESS, TIPIN, TOPBP1, UBE2T.
- TOP3A is functionally linked, without direction, to [shared input] CDK2, DMC1, H2AX, H3-4, H4C1, MLH1, MLH3.